# ADGRL1
Organism: Homo sapiens
Identifier: O94910
Protein name: Adhesion G protein-coupled receptor L1

Regulation collected from pathway and interaction resources:
1. FLRT3 (Leucine-rich repeat transmembrane protein FLRT3) acts on ADGRL1 [CellChatDB, ICELLNET; PMID 25728924, 27091502, 34022279, 35907405, 22405201, 30477585]
2. NRXN1 (Neurexin-1) acts on ADGRL1 [CellChatDB, CellPhoneDB, ICELLNET; PMID 25728924, 27091502, 34022279, 35907405, 22262843, 28968187]
3. NRXN1 (Neurexin-1-beta) acts on ADGRL1 [CellChatDB, CellPhoneDB, ICELLNET; PMID 25728924, 27091502, 34022279, 35907405, 22262843, 28968187]
4. NRXN2 (Neurexin-2) acts on ADGRL1 [CellChatDB, CellPhoneDB, ICELLNET; PMID 25728924, 27091502, 34022279, 35907405, 22262843, 28968187]
5. NRXN2 (Neurexin-2-beta) acts on ADGRL1 [CellChatDB, CellPhoneDB, ICELLNET; PMID 25728924, 27091502, 34022279, 35907405, 22262843, 28968187]
6. NRXN3 (Neurexin-3-beta) acts on ADGRL1 [CellChatDB, CellPhoneDB, ICELLNET; PMID 25728924, 27091502, 34022279, 35907405, 22262843, 28968187]
7. NRXN3 (Neurexin-3) acts on ADGRL1 [CellChatDB, CellPhoneDB, ICELLNET; PMID 25728924, 27091502, 34022279, 35907405, 22262843, 28968187]
8. TENM2 (Teneurin-2) acts on ADGRL1 [CellChatDB, CellPhoneDB, ICELLNET; PMID 25728924, 27091502, 34022279, 35907405, 21724987, 24273166]
9. FLRT1 (Leucine-rich repeat transmembrane protein FLRT1) acts on ADGRL1 [CellChatDB, CellPhoneDB, ICELLNET; PMID 25728924, 27091502, 34022279, 35907405, 22405201]
10. FLRT2 (Leucine-rich repeat transmembrane protein FLRT2) acts on ADGRL1 [CellChatDB, CellPhoneDB, ICELLNET; PMID 25728924, 27091502, 34022279, 35907405, 22405201]
11. TENM1 (Teneurin-1) acts on ADGRL1 [CellChatDB, CellPhoneDB, ICELLNET; PMID 25728924, 27091502, 34022279, 35907405, 24273166]
12. TENM3 (Teneurin-3) acts on ADGRL1 [CellChatDB, CellPhoneDB, ICELLNET; PMID 25728924, 27091502, 34022279, 35907405, 30477585]
13. TENM4 (Teneurin-4) acts on ADGRL1 [CellChatDB, CellPhoneDB, ICELLNET; PMID 25728924, 27091502, 34022279, 35907405, 30477585]
14. FLRT1+TENM2 complex acts on ADGRL1 [CellChatDB, CellPhoneDB; PMID 25728924, 27091502, 34022279, 35907405]
15. FLRT1+TENM4 complex acts on ADGRL1 [CellChatDB, CellPhoneDB; PMID 25728924, 27091502, 34022279, 35907405]
16. FLRT3+TENM2 complex acts on ADGRL1 [CellChatDB, CellPhoneDB; PMID 25728924, 27091502, 34022279, 35907405]
17. FLRT3+TENM4 complex acts on ADGRL1 [CellChatDB, CellPhoneDB; PMID 25728924, 27091502, 34022279, 35907405]
18. SHANK1 (SH3 and multiple ankyrin repeat domains protein 1) activates ADGRL1 [CellTalkDB, Fantom5, HPMR, HPRD, ICELLNET, Ramilowski2015, Wang, connectomeDB2020, iTALK; PMID 10964907, 10958799, 11]
19. SHANK2 (SH3 and multiple ankyrin repeat domains protein 2) acts on ADGRL1 [Cellinker, HPRD, ICELLNET; PMID 10958799, 10964907]
20. MYC (Myc proto-oncogene protein) activates ADGRL1 [SPIKE; PMID 17093053]
21. NRG1 (Pro-neuregulin-1, membrane-bound isoform) acts on ADGRL1 [CellTalkDB; PMID 32103204]
22. ROS1 (Proto-oncogene tyrosine-protein kinase ROS) acts on ADGRL1 [HPRD, PhosphoPoint; PMID 10958799]
23. E2F4 (Transcription factor E2F4) regulates transcription of ADGRL1 [HTRIdb; PMID 17531812]
24. FOXP3 (Forkhead box protein P3) regulates transcription of ADGRL1 [HTRIdb; PMID 20554955]
25. Binding partners, no direction known: APC [SPIKE; PMID 20936779]

Intercellular roles and location: adhesion, cell adhesion, cell surface, extracellular, matrix adhesion, plasma membrane, plasma membrane transmembrane, receptor, transmembrane